Relations of Homo sapiens CHCHD10 in Comparative Toxicogenomics Database, through Pathway Commons
Pathway Commons computed the links between genes from records about chemicals. Many just mean that two genes share a chemical or a treatment in the cited papers.

CHCHD10 has its expression controlled by NOG [PMID 27188386]; PIK3CA [PMID 20453058].
CHCHD10 is affected by Copper [PMID 20971185]; FR900359 [PMID 37730182]; N-methyl-4-phenylpyridinium [PMID 24810058]; Resveratrol [PMID 23557933]; acrylamide [PMID 32763439]; all-trans-retinoic acid [PMID 33167477]; atrazine [PMID 22378314]; benzo[a]pyrene [PMID 20106945, 27195522, 32234424]; bisphenol A [PMID 25181051, 30903817, 31601247]; cisplatin [PMID 27392435]; cyclosporin A [PMID 20106945, 21632981, 27989131]; dexamethasone [PMID 25047013]; dorsomorphin [PMID 27188386]; entinostat [PMID 26272509, 27188386]; formaldehyde [PMID 23649840]; fulvestrant [PMID 31601247]; hydralazine [PMID 17183730]; methyl methanesulfonate [PMID 23649840]; methylmercury chloride [PMID 28001369]; perfluorononanoic acid [PMID 32588087]; propanal [PMID 26079696]; quercetin [PMID 21632981]; sunitinib [PMID 31533062]; temozolomide [PMID 31758290]; thimerosal [PMID 27188386].
CHCHD10 is affected by triclosan [PMID 30510588]; tris(2-butoxyethyl) phosphate [PMID 29024780]; urethane [PMID 28818685]; valproic acid [PMID 17183730, 23179753, 24383497, 25979313, 26272509, 27188386 and 1 more].